Compound: 3-Methoxy-androsta-3,5-diene-7,17-dione
KEGG compound C14930

[Properties]
* Formula: C20H26O3
* Exact mass: 314.1882
* Mol weight: 314.4186

[Cross-references]
* PubChem: 17395928
* ChEBI: 79455
* NIKKAJI: J2.790.733D
